Text mining of the figure suggests these Homo sapiens genes: TPTEP1, SERHL, PTEN, ATM, ATR, H19, MDM2, HIPK2, RHEB, PPIA, BCYRN1

Caption: Cell Senescence KEEG pathway genes being regulated by ncRNAs due Cell Senescence. The transcription factor NFAT1 is the target of many ncRNAs. DE RNAs threshold in limma was log 2 Fold Change ≥ |1| and adjusted p-value (FDR) < 0.01. KEGG Pathway depiction was generated using Advaita iPathwayGuide. Blue indicates down-regulated and red up-regulated in senescent cells relative to non senscent cells. Genes are presented as rectangles, miRNAs as triangles, and lncRNAs as octagons.
Paper: miRNA and lncRNA Expression Networks Modulate Cell Cycle and DNA Repair Inhibition in Senescent Prostate Cells. Willian A. da Silveira, et al. Genes (Basel). 2022 Feb;13(2):208. PMC8872619, F4
Pathway figure: miRNA and lncRNA Expression Networks Modulate Cell Cycle and DNA Repair Inhibition in Senescent Prostate Cells
